# PhnR2 - Comamonadaceae

Organism: Comamonadaceae
Source: RegPrecise 3
Regulator type: Transcription factor
Genomes: Polaromonas sp. JS666 (11 genes); Verminephrobacter eiseniae EF01-2 (5 genes)
Most common sites: ATTGTTGACATT, AATGTCAACAAT, ATTGTCAACAAT, ATTGTTGACAAT, ACTGTTGACAGT, ACTGTTGACAAT

Regulated gene orthologs, most conserved first:
- phnR2 (2-aminoethylphosphonate uptake and metabolism regulator, GntR family): 2 of 2 genomes (Bpro_4693, Veis_1095)
- phnS (2-aminoethylphosphonate ABC transport system, periplasmic component): 2 of 2 genomes (Bpro_4694, Veis_0970)
- phnT (2-aminoethylphosphonate ABC transporter, ATP-binding protein): 2 of 2 genomes (Bpro_3218, Veis_0969)
- phnU (2-aminoethylphosphonate ABC transporter permease component): 2 of 2 genomes (Bpro_3217, Veis_0968)
- phnW (2-aminoethylphosphonate--pyruvate aminotransferase (EC 2.6.1.37)): 2 of 2 genomes (Bpro_3216, Veis_0967)
- phnA (Phosphonoacetate hydrolase (EC 3.11.1.2)): 1 of 2 genomes (Bpro_4692)
- gap (NADP-dependent glyceraldehyde-3-phosphate dehydrogenase): 1 of 2 genomes (Bpro_4691)

Biological process: Phosphonoacetate utilization; Phosphonate utilization; 2-aminoethylphosphonate utilization
Effector: 2-aminoethylphosphonate
Regulator family: GntR/Others
